# lysine carboxypeptidase
EC 3.4.17.3
Class: Hydrolases > Acting on peptide bonds (peptidases) > Metallocarboxypeptidases
Also called: carboxypeptidase N; arginine carboxypeptidase; kininase I; anaphylatoxin inactivator; plasma carboxypeptidase B; creatine kinase conversion factor; bradykinase; kininase Ia; hippuryllysine hydrolase; bradykinin-decomposing enzyme; protaminase; CPase N; creatinine kinase convertase; peptidyl-L-lysine(-L-arginine) hydrolase; CPN

[Reaction]
Release of a C-terminal basic amino acid, preferentially lysine

[Comment]
A zinc enzyme found in plasma. Inactivates bradykinin and anaphylatoxins in blood plasma. In peptidase family M14 (carboxypeptidase A family).

[Orthologs]
carboxypeptidase N catalytic subunit (CPN1, K01292): human CPN1

[History]
EC 3.4.17.3 created 1972 as EC 3.4.12.7, transferred 1978 to EC 3.4.17.3, modified 1989

[References]
Plummer TH Jr and Erdos EG. Human plasma carboxypeptidase N. Methods Enzymol 80 Pt C:442-9 (1981) PMID:7341915
Levin Y et al. Isolation and characterization of the subunits of human plasma carboxypeptidase N (kininase i). Proc Natl Acad Sci U S A 79:4618-22 (1982) PMID:6750606
Skidgel RA. Basic carboxypeptidases: regulators of peptide hormone activity. Trends Pharmacol Sci 9:299-304 (1988) PMID:3074547
